Crucial role of lysine in the hepatic metabolism of growing Holstein dairy heifers as revealed by LC-MS-based untargeted metabolomics
The crucial role of lysine in the hepatic metabolism of growing Holstein dairy heifers as revealed by LC-MS-based untargeted metabolomics. Fanlin Kong, et al. Anim Nutr. 2021 Dec;7(4):1152-1161. PMC8556487, F5

Schematic diagram of the metabolic pathway. Red represents the decreased metabolites. Green represents the increased metabolites. The metabolites changed in the LA group (growing heifers fed a Lys-adequate diet) compared with the LD group (growing heifers fed a Lys-deficient diet) from the metabolomics used to draw this figure. SUN = serum urea nitrogen; N = nitrogen.
